RNU7-24P (Homo sapiens): relations recorded in Comparative Toxicogenomics Database

RNU7-24P is affected by bisphenol F [PMID 34831106].